MNXR168429: reaction in the MetaNetX namespace

Reaction: all-trans-retinyl hexadecanoate (MNXM1137721) + 2-hexadecanoyl-sn-glycero-3-phosphocholine (MNXM481111) = all-trans-retinol (MNXM1363773) + 1,2-dihexadecanoyl-sn-glycero-3-phosphocholine (MNXM32122)
Mass and charge balanced.
Compounds:
- all-trans-retinyl hexadecanoate (MNXM1137721; chebi:17616), C36H60O2, charge 0, SMILES CCCCCCCCCCCCCCCC(=O)OC/C=C(C)/C=C/C=C(C)/C=C/C1=C(C)CCCC1(C)C
- 2-hexadecanoyl-sn-glycero-3-phosphocholine (MNXM481111; chebi:76078), C24H50NO7P, charge 0, SMILES CCCCCCCCCCCCCCCC(=O)O[C@H](CO)COP(=O)([O-])OCC[N+](C)(C)C
- all-trans-retinol (MNXM1363773; chebi:17336), C20H30O, charge 0, SMILES CC1=C(/C=C/C(C)=C/C=C/C(C)=C/CO)C(C)(C)CCC1
- 1,2-dihexadecanoyl-sn-glycero-3-phosphocholine (MNXM32122; chebi:72999), C40H80NO8P, charge 0, SMILES CCCCCCCCCCCCCCCC(=O)OC[C@H](COP(=O)([O-])OCC[N+](C)(C)C)OC(=O)CCCCCCCCCCCCCCC

The same reaction in each source database:
- Rhea 43904: all-trans-retinol + 1,2-dihexadecanoyl-sn-glycero-3-phosphocholine = all-trans-retinyl hexadecanoate + 2-hexadecanoyl-sn-glycero-3-phosphocholine
